Medetomidine
Mus musculus, Comparative Toxicogenomics Database, MeSH D020926

Interactions in context:
- ADRA2A protein affects the susceptibility to Medetomidine (PMID 20083574)
- Medetomidine binds to and results in increased activity of ADRA2A protein (PMID 12598592)
- Medetomidine inhibits the reaction [CFTR protein affects the transport of Chlorides] (PMID 12598592)
